Reaction: 15-hydroperoxyeicosa-8Z,11Z,13E-trienoate (MNXM1363642) = (8Z,11Z,14Z)-eicosatrienoate (MNXM1370278) + O2 (MNXM735438)
Mass and charge balanced.

The same reaction in each source database:
- BiGG: 15-hydroperoxyeicosa-8Z,11Z,13E-trienoate = O2 O2 + Dihomo-gamma-linolenic acid (n-6)
- VMH: O2 + dihomo-gamma-linolenic acid (n-6) => 15-hydroperoxyeicosa-8Z,11Z,13E-trienoate

Names: Arachidonate 15-Lipoxygenase

Source identifiers: BiGG HMR_1388, VMH HMR_1388
MetaNetX MNXR198399
